UMP biosynthesis via de novo pathway in Thermosynechococcus vestitus (strain NIES-2133 / IAM M-273 / BP-1)

Class: Pyrimidine metabolism

Sub-pathway: (S)-dihydroorotate from bicarbonate
Step 1 of 3: Carbamoyl phosphate synthase small chain, gene carA (tll0760), UniProt Q8DKU5, EC 6.3.5.5
  hydrogencarbonate + L-glutamine + 2 ATP + H2O = carbamoyl phosphate + L-glutamate + 2 ADP + phosphate + 2 H(+) [RHEA:18633]
  L-glutamine + H2O = L-glutamate + NH4(+) [RHEA:15889]
  Evidence for the pathway: by sequence model
Step 2 of 3: Aspartate carbamoyltransferase catalytic subunit, gene pyrB (tll1558), UniProt Q8DIM4, EC 2.1.3.2
  carbamoyl phosphate + L-aspartate = N-carbamoyl-L-aspartate + phosphate + H(+) [RHEA:20013]
  Function: Catalyzes the condensation of carbamoyl phosphate and aspartate to form carbamoyl aspartate and inorganic phosphate, the committed step in the de novo pyrimidine nucleotide biosynthesis pathway.
  Evidence for the pathway: by sequence model

Sub-pathway: orotate from (S)-dihydroorotate (quinone route)
Step 1 of 1: Dihydroorotate dehydrogenase (quinone), gene pyrD (tll0579), UniProt Q8DLB7, EC 1.3.5.2
  (S)-dihydroorotate + a quinone = orotate + a quinol [RHEA:30187]
  Cofactors: FMN
  Location: Cell membrane; Peripheral membrane protein
  Evidence for the pathway: by sequence model

Sub-pathway: UMP from orotate
Step 1 of 2: Orotate phosphoribosyltransferase, gene pyrE (tlr1828), UniProt Q8DHW5, EC 2.4.2.10
  orotidine 5'-phosphate + diphosphate = orotate + 5-phospho-alpha-D-ribose 1-diphosphate [RHEA:10380]
  Cofactors: Mg(2+)
  Function: Catalyzes the transfer of a ribosyl phosphate group from 5-phosphoribose 1-diphosphate to orotate, leading to the formation of orotidine monophosphate (OMP).
  Evidence for the pathway: by sequence model
Step 2 of 2: Orotidine 5'-phosphate decarboxylase, gene pyrF (tll0395), UniProt Q8DLT3, EC 4.1.1.23
  orotidine 5'-phosphate + H(+) = UMP + CO2 [RHEA:11596]
  Function: Catalyzes the decarboxylation of orotidine 5'-monophosphate (OMP) to uridine 5'-monophosphate (UMP).
  Evidence for the pathway: by sequence model
